Relations of Homo sapiens ZFP41 in Comparative Toxicogenomics Database, through Pathway Commons
Gene-to-gene relations here were derived automatically, often by joining two papers through a shared chemical. They need not mean that one gene acts on the other.

ZFP41 has its expression controlled by NOG [PMID 27188386].
ZFP41 is affected by 4,4'-sulfonyldiphenol [PMID 31601247]; Aflatoxin B2 alpha [PMID 30157460]; Arsenic [PMID 25304211]; Manganese [PMID 17175027]; aristolochic acid A [PMID 33212167]; atrazine [PMID 22378314]; benzo[a]pyrene [PMID 27901495]; benzo[e]pyrene [PMID 30157460]; cyclosporin A [PMID 25562108]; dicrotophos [PMID 28302478]; dioxygen [PMID 17175027]; dorsomorphin [PMID 27188386]; manganese(II) chloride [PMID 17175027]; methapyrilene [PMID 30157460]; methyl methanesulfonate [PMID 23649840]; ozone [PMID 35430440]; quercetin [PMID 21632981]; valproic acid [PMID 23179753, 26272509, 27188386, 29154799].